Organism: Saccharomyces cerevisiae S288C
EC: 1.14.14.154
Location: Membrane; Single-pass membrane protein
General function: Involved in iron ion binding
Specific function: Catalyzes C14-demethylation of lanosterol which is critical for ergosterol biosynthesis. It transforms lanosterol into 4,4'-dimethyl cholesta-8,14,24-triene-3-beta-ol

## Pathways
Cholesterol biosynthesis and metabolism CE(10:0) (PW002545); Cholesterol biosynthesis and metabolism CE(12:0) (PW002548); Cholesterol biosynthesis and metabolism CE(14:0) (PW002544); Cholesterol biosynthesis and metabolism CE(16:0) (PW002550); Cholesterol biosynthesis and metabolism CE(18:0) (PW002551); Steroid biosynthesis (ec00100)

## Reactions
Lanosterin + oxygen + NADPH => 4,4-Dimethylcholesta-8,14,24-trienol + Formic acid + NADP + water

## Metabolites
Delta 8,14 -Sterol; NAD; NADH; Obtusifoliol; Lanosterin; 4,4-Dimethylcholesta-8,14,24-trienol; Formic acid; NAD(+); NADPH; NADP; lanosterol; 4,4-dimethyl-5alpha-cholesta-8,14,24-trien-3beta-ol; 24,25-dihydrolanosterol; hydron; water; oxygen

## Gene Ontology
Function: catalytic activity; binding; ion binding; cation binding; metal ion binding; transition metal ion binding; iron ion binding; oxidoreductase activity; heme binding; electron carrier activity; monooxygenase activity

## References
PMID 3322742, PMID 3046615, PMID 8091229, PMID 3542713, PMID 14562106, PMID 15995173, PMID 16847258, PMID 17330950, PMID 18407956

Protein: Lanosterol 14-alpha demethylase (ERG11, YHR007C, UniProt P10614); also called CYPLI, Cytochrome P450 51, Cytochrome P450-14DM, Cytochrome P450-LIA1, Sterol 14-alpha demethylase